Ribose-5-phosphate isomerase (gene (REFSEQ) RIBOSE-5-PHOSPHATE ISOMERASE, UniProt Q8I3W2, HMDBP14153)

Organism: Plasmodium falciparum 3D7
EC: 5.3.1.6
Specific function: Involved in the first step of the non-oxidative branch of the pentose phosphate pathway. It catalyzes the reversible conversion of ribose-5-phosphate to ribulose 5-phosphate.
Domains: Rib_5-P_isom_A (PF06026)

Reactions
D-Ribose 5-phosphate = D-Ribulose 5-phosphate (experimental data; R01056)

Pathways
Biosynthesis of amino acids (map01230); Biosynthesis of secondary metabolites (map01110); Carbon metabolism (map01200); Pentose phosphate pathway (map00030)

Associated metabolites
ribose-5-phosphate

Gene Ontology
Biological process: pentose-phosphate shunt, non-oxidative branch
Molecular function: ribose-5-phosphate isomerase activity

References
PMID 12368864, PMID 12368867, PMID 16682767